Organism: Homo sapiens
Source: CORUM
Cell line: human brain; transfected COS7 cells
Purification: coimmunoprecipitation; far western blotting; mass spectrometry studies of complexes
Reference: PMID 14612456

Subunits (4):
- MAPT (microtubule associated protein tau): Microtubule-associated protein tau
- STUB1 (STIP1 homology and U-box containing protein 1): E3 ubiquitin-protein ligase CHIP
- HSPA8 (heat shock protein family A (Hsp70) member 8): Heat shock cognate 71 kDa protein
- UBE2D2 (ubiquitin conjugating enzyme E2 D2): Ubiquitin-conjugating enzyme E2 D2

Complex: HSPA8-MAPT-STUB1-UBE2D2 complex
CHIP-HSC70 complex ubiquitinates phosphorylated Tau/Mapt and enhances cell survival by decreasing the toxicity of hyperphosphorylated tau, a important factor in the neurofibrillary pathology of Alzheimer disease, via proteasomal degradation. It is shown that Alzheimer tau binds to Hsc70, and its phosphorylation is a recognition requirement for the addition of ubiquitin (Ub) by the E3 Ub ligase CHIP (carboxyl terminus of the Hsc70-interacting protein) and the E2 conjugating enzyme UbcH5B (PMID: 14612456).
Synonyms: CHIP-HSC70-TAU-UBCH5B complex
Functions: ubiquitin-dependent protein catabolic process; protein ubiquitination; heat shock protein binding; ubiquitin protein ligase binding; proteasome-mediated ubiquitin-dependent protein catabolic process; tau protein binding
Disease: Alzheimer disease
Drugs: Flortaucipir F 18 is the only approved PET tracer compound for the visualisation of tau aggregation (PMID: 37330290). It binds to paired helical filaments of tau in aging and Alzheimer's disease (PMID: 30704514).
